Polycomb repressive complex 2.1, EZH1-RBBP4-PCL3-EPOP variant
Organism: Homo sapiens
Complex Portal accession: CPX-2322
Also called: ESC/E(Z) complex; PRC2.1 complex

Histone-lysine N-methyltransferase which trimethylates Lys-10 (H3K9me3) and Lys-28 on histone H3 (H3K27me3) leading to transcriptional silencing of genes critical for development and stem cell differentiation. Also mediates mono and dimethylation of H3K27. PRC2 is preferably targeted to CpG islands in cells. EZH1-containing PRC2 displays a high binding affinity towards nucleosomes and exhibits chromatin compaction activity. EPOP acts as a bridge between the PRC2 complex and the elongin BC E3 ubiquitin ligase complexes. This interaction is required to fine-tune the transcriptional status of polycomb group target genes in embryonic stem cells by restricting excessive activity of the PRC2 complex.

Properties: The core of PRC2 is organized into an upper catalytic lobe comprised of EZH1/2, EED, and the C-terminus of SUZ12, and a lower regulatory lobe containing RBBP4/7 and the N-terminus of SUZ12.

Gene Ontology: negative regulation of transcription by RNA polymerase II (GO:0000122); nucleus (GO:0005634); heterochromatin formation (GO:0031507); ESC/E(Z) complex (GO:0035098); histone methyltransferase activity (H3-K27 specific) (GO:0046976)

Components:
1. EPOP (Elongin BC and Polycomb repressive complex 2-associated protein, UniProt A6NHQ4)
2. EED (Polycomb protein EED, UniProt O75530), 1 copy
3. RBBP4 (Histone-binding protein RBBP4, UniProt Q09028), 1 copy
4. SUZ12 (Polycomb protein SUZ12, UniProt Q15022), 1 copy
5. PHF19 (PHD finger protein 19, UniProt Q5T6S3)
6. EZH1 (Histone-lysine N-methyltransferase EZH1, UniProt Q92800), 1 copy

EC: 2.1.1.356
Rhea reactions: RHEA:60292
PDB structures: 7KTP
EMDB maps: EMD-23025
Evidence: biological system reconstruction evidence based on inference from background scientific knowledge used in manual assertion (ECO:0005547)
References: PMID 35800061, PMID 33514705